A compound

[Properties]
- Formula: C26H36O8
- Exact mass: 476.2410
- Mol weight: 476.56

[Reactions]
- Retinoate + UDP-glucuronate <=> this compound + UDP (R02902, EC 2.4.1.17)

[Pathways]
- Retinol metabolism (map00830)

[Classification]
- Lipids > PR  Prenol lipids > PR01 Isoprenoids > PR0109 Retinoids

Name of this compound: all-trans-Retinoyl-beta-glucuronide
KEGG compound C11061
Also called: Retinoyl glucuronide

[Cross-references]
- CAS: 401-10-5
- PubChem: 13243
- LIPIDMAPS: LMPR01090051
- NIKKAJI: J431.685A
